MIBiG BGC0000232: hatomarubigin A, hatomarubigin B, hatomarubigin C, hatomarubigin D

Organism: Streptomyces sp. 2238-SVT4 (NCBI taxon 681626)
Biosynthetic class: PKS
Locus: AB524586.1
Annotation: completeness unknown, quality questionable.

Compounds
- hatomarubigin A: C20H16O5, 336.0998 Da; SMILES C[C@H]1CC2=CC(=C3C(=C2C(=O)C1)C(=O)C4=C(C3=O)C(=CC=C4)OC)O; bioactivity: cytotoxic; database ids pubchem:132248
- hatomarubigin B: C20H16O5, 336.0998 Da; SMILES C[C@H]1CC2=C(C(=O)C1)C3=C(C=C2)C(=O)C4=C(C=CC(=C4C3=O)O)OC; bioactivity: cytotoxic; database ids pubchem:132243
- hatomarubigin C: C20H18O5, 338.1154 Da; SMILES C[C@@H]1C[C@@H](C2=C(C1)C=CC3=C2C(=O)C4=C(C=CC(=C4C3=O)OC)O)O; bioactivity: cytotoxic; database ids pubchem:132244
- hatomarubigin D: C41H36O10, 688.2308 Da; SMILES C[C@@H]1C[C@@H](C2=C(C1)C=CC3=C2C(=O)C4=C(C(=CC(=C4C3=O)OC)CC5=CC(=C6C(=C5O)C(=O)C7=C(C6=O)C=CC8=C7[C@H](C[C@H](C8)C)O)OC)O)O; bioactivity: cytotoxic

Genes, in cluster order
- BAJ07838.1 (160 aa, + strand): putative alanine rich protein
- hrbR1 (BAJ07839.2; 68 aa, - strand): putative regulatory protein
- hrbA (BAJ07840.1; 281 aa, + strand): hypothetical protein
- hrbB (BAJ07841.1; 112 aa, + strand): putative cyclase. predicted role: biosynthetic, additional
- hrbC (BAJ07842.1; 423 aa, + strand): putative ketosynthase. predicted role: biosynthetic; domain order PKS_KS(Iterative-KS)
- hrbD (BAJ07843.1; 107 aa, + strand): hypothetical protein
- hrbE (BAJ07844.1; 404 aa, + strand): putative chain length determinant factor. predicted role: biosynthetic; domain order PKS_KS(Iterative-KS)
- hrbF (BAJ07845.1; 234 aa, + strand): putative dehydrogenase-methyltransferase
- hrbG (BAJ07846.1; 680 aa, + strand): putative oxygenase-reductase. predicted role: biosynthetic, additional
- hrbH (BAJ07847.1; 373 aa, + strand): putative oxygenase. predicted role: biosynthetic, additional
- hrbI (BAJ07848.1; 262 aa, + strand): putative reductase. predicted role: biosynthetic, additional
- hrbJ (BAJ07849.1; 226 aa, + strand): putative oxygenase. predicted role: biosynthetic, additional; domains PF07366
- hrbK (BAJ07850.1; 208 aa, + strand): putative oxygenase
- hrbL (BAJ07851.1; 358 aa, + strand): putative oxygenase. predicted role: biosynthetic, additional
- hrbM (BAJ07852.1; 87 aa, + strand): putative acyl carrier protein. predicted role: biosynthetic, additional; domain order ACP
- hrbN (BAJ07853.1; 302 aa, + strand): putative hydrolase. predicted role: biosynthetic, additional; domains PF00561, Abhydrolase_6
- hrbO (BAJ07854.1; 261 aa, + strand): putative ketoreductase. predicted role: biosynthetic, additional; domain order PKS_KR
- hrbP (BAJ07855.1; 311 aa, + strand): putative aromatase. predicted role: biosynthetic, additional; domain order Polyketide_cyc2
- hrbQ (BAJ07856.1; 279 aa, + strand): putative phosphopantetheinyl transferase. predicted role: biosynthetic, additional; domain order ACPS
- hrbR (BAJ07857.1; 460 aa, + strand): putative oxygenase. predicted role: biosynthetic, additional
- hrbS (BAJ07858.1; 254 aa, + strand): putative ketoacyl reductase. predicted role: biosynthetic, additional; domain order PKS_KR
- hrbT (BAJ07859.1; 434 aa, + strand): putative transporter. predicted role: transport
- hrbU (BAJ07860.1; 334 aa, + strand): putative O-methyltransferase. predicted role: biosynthetic, additional
- hrbV (BAJ07861.1; 263 aa, + strand): putative short-chain dehydrogenase/reductase. predicted role: biosynthetic, additional
- hrbW (BAJ07862.1; 193 aa, + strand): putative reductase
- hrbX (BAJ07863.1; 377 aa, + strand): putative oxygenase. predicted role: biosynthetic, additional
- hrbR2 (BAJ07864.1; 200 aa, - strand): putative transcriptional regulator. predicted role: regulatory
- hrbY (BAJ07865.1; 365 aa, + strand): putative oxidoreductase. predicted role: biosynthetic, additional; domains Pyr_redox_2
- hrbR3 (BAJ07866.1; 240 aa, - strand): putative repressor-response regulator. predicted role: regulatory
- hrbZ1 (BAJ07867.1; 304 aa, - strand): putative N5,N10- methylenetetrahydromethanopterin reductase. predicted role: biosynthetic, additional
- hrbZ2 (BAJ07868.1; 334 aa, - strand): putative aldo/keto reductase. predicted role: biosynthetic, additional
- BAJ07869.1 (53 aa, + strand): putative truncated S-adenosylmethionine synthase
- BAJ07870.1 (336 aa, + strand): putative carbohydrate kinase. predicted role: biosynthetic, additional

References: PMID 20453135